Reaction: 3-[(3aS,4S,7aS)-7a-methyl-1,5-dioxo-octahydro-1H-inden-4-yl]propanoate:CoA ligase (AMP-forming)
KEGG reaction R10769

[Equation]
ATP + 3-[(3aS,4S,7aS)-7a-Methyl-1,5-dioxo-octahydro-1H-inden-4-yl]propanoate + CoA <=> AMP + Diphosphate + 3-[(3aS,4S,7aS)-7a-Methyl-1,5-dioxo-octahydro-1H-inden-4-yl]propanoyl-CoA

[Compounds]
* ATP (C00002, C10H16N5O13P3)
* CoA (C00010, C21H36N7O16P3S)
* Diphosphate (C00013, H4P2O7)
* AMP (C00020, C10H14N5O7P)
* 3-[(3aS,4S,7aS)-7a-Methyl-1,5-dioxo-octahydro-1H-inden-4-yl]propanoate (C20199, C13H18O4)
* 3-[(3aS,4S,7aS)-7a-Methyl-1,5-dioxo-octahydro-1H-inden-4-yl]propanoyl-CoA (C20838, C34H52N7O19P3S)

[Substrate-product pairs]
* CoA / 3-[(3aS,4S,7aS)-7a-Methyl-1,5-dioxo-octahydro-1H-inden-4-yl]propanoyl-CoA (RC00004)
* 3-[(3aS,4S,7aS)-7a-Methyl-1,5-dioxo-octahydro-1H-inden-4-yl]propanoate / 3-[(3aS,4S,7aS)-7a-Methyl-1,5-dioxo-octahydro-1H-inden-4-yl]propanoyl-CoA (RC00014)

[Pathways]
* Steroid degradation (map00984)
* Metabolic pathways (map01100)
* Microbial metabolism in diverse environments (map01120)

[Enzymes]
* 3-[(3aS,4S,7aS)-7a-methyl-1,5-dioxo-octahydro-1H-inden-4-yl]propanoate---CoA ligase (EC 6.2.1.41)

[Orthologs]
* HIP---CoA ligase (fadD3, K18687)

[Cross-references]
* RHEA: 41643
